Text mining of the figure suggests these Homo sapiens genes: RIPK1, TRAF2, GRB2, TAB2, TAB3, ELK3, STAT1, ELK1

Caption: The effect of Schisantherin-A on the NF-κB and MAPK signaling pathways
Paper: Advances in the application of traditional Chinese medicine during the COVID-19 recovery period: A review. Weixin Zhang, et al. Medicine (Baltimore). 2024 Apr 05;103(14). PMC10994423, F5
Pathway figure: Advances in the application of traditional Chinese medicine during the COVID-19 recovery period: A review
